EBS1 (SGD:S000002614)
Organism: Saccharomyces cerevisiae S288C
Type: Gene Ontology causal activity model

Annotated activities:
- EBS1 acts in DNA recombination [mutant phenotype: PMID 23390378]
- EBS1 acts in negative regulation of translation [mutant phenotype: PMID 16467471]
- EBS1 has no recorded molecular function [no data found: GO_REF:0000015]
- EBS1 acts in nuclear-transcribed mRNA catabolic process, nonsense-mediated decay [mutant phenotype: PMID 17984081]
Other statements:
- EBS1 (located in P-body) [direct assay: PMID 17984081]
- EBS1 (located in cytoplasm) [direct assay: PMID 16467471]